RAMP1-VIPR1 complex
Homo sapiens, CORUM

The RAMP1-VIPR1 complex does not show altered phenotypic behavior compared with the VIPR1 alone, as determined using radioligand binding in COS-7 cells.

Synonyms: RAMP1-VPAC1 complex
Functions: plasma membrane; G protein-coupled receptor signaling pathway
Cell line: HEK293 cells
Purification: confocal microscopy
Reference: PMID 12446722

Subunits (2):
- RAMP1 (receptor activity modifying protein 1): Receptor activity-modifying protein 1
- VIPR1 (vasoactive intestinal peptide receptor 1): Vasoactive intestinal polypeptide receptor 1
